Relations of Homo sapiens PLEKHF1 in Comparative Toxicogenomics Database, through Pathway Commons
Pathway Commons computed the links between genes from records about chemicals. Many just mean that two genes share a chemical or a treatment in the cited papers.

PLEKHF1 has its expression controlled by ESR2 [PMID 20404318]; INS [PMID 28628672]; PPARA [PMID 19710929]; TGFB1 [PMID 30165855].
PLEKHF1 has its state changed by AQP7 [PMID 11972053, 32406909]; AQP9 [PMID 11972053, 19341753, 32406909]; AS3MT [PMID 28537708, 32406909]; CTSL [PMID 23968587, 32406909]; GSTO1 [PMID 16930657, 32406909]; PNP [PMID 12928150, 19248796, 32406909]; SLCO1B1 [PMID 16479312, 32406909].
PLEKHF1 is affected by (S)-colchicine [PMID 24211769]; 17beta-estradiol [PMID 20404318, 23373633, 30165855]; 2,2',4,4'-Tetrabromodiphenyl ether [PMID 31675489]; 2,3,7,8-tetrachlorodibenzodioxine [PMID 19692669, 20106945, 21570461, 22298810, 26159488]; 2,4,6-tribromophenol [PMID 31675489]; 2,4-dibromophenyl 2,4,6-tribromophenyl ether [PMID 31675489]; 3,3',4,4',5-pentachlorobiphenyl [PMID 19692669]; 3,3',5,5'-tetrabromobisphenol A [PMID 31675489]; 3-isobutyl-1-methyl-7H-xanthine [PMID 28628672]; 4,4'-sulfonyldiphenol [PMID 28628672]; 5-aza-2'-deoxycytidine [PMID 17145863]; Arsenic [PMID 18414638, 32525701]; N(alpha)-methyl-L-tryptophan [PMID 31054353]; adenine [PMID 24211769]; afimoxifene [PMID 21233418]; aflatoxin B1 [PMID 21641981]; arsenite(3-) [PMID 32406909]; benzo[a]pyrene [PMID 20106945, 21839799, 26001963, 27195522, 27901495, 32234424]; bisphenol A [PMID 25181051, 26364221, 28628672, 29275510, 30816183, 31675489 and 4 more]; bisphenol F [PMID 28628672]; butanal [PMID 26079696]; cadmium atom [PMID 35301059]; cisplatin [PMID 24211769, 27392435]; cobalt dichloride [PMID 19320972, 24386269]; decabromodiphenyl ether [PMID 31675489].
PLEKHF1 is affected by dexamethasone [PMID 28628672]; dimethyl sulfoxide [PMID 24834073]; doxorubicin [PMID 29803840]; estrogen [PMID 21233418]; ethyl methanesulfonate [PMID 23649840]; indometacin [PMID 28628672]; methyl methanesulfonate [PMID 24211769]; pirinixic acid [PMID 19710929]; polychlorobiphenyl [PMID 21334430]; propanal [PMID 26079696]; sodium arsenite [PMID 20816728]; sulindac [PMID 11906190]; temozolomide [PMID 31758290]; valproic acid [PMID 19136453, 23527032, 29154799].
PLEKHF1 is in a complex with G3BP1.